Organism: Bacillus licheniformis DSM 13
Source: RegPrecise 3
Regulator type: RNA regulatory element
Size: 1 genes in 1 operons
Method: comparative genomics reconstruction; positions are relative to the first gene's start codon

Regulated operons:
Operon mgtE
  Element: CAGCTCTTCGTTAGG... at -411 (score 151.1)
  mgtE (BLi01426): Magnesium transporter

Regulon: ykoK regulon
Biological process: Magnesium homeostasis
Effector: Magnesium ion, (Mg2+)
Regulator family: RF00380
Regulog: ykoK - Bacillales
